Type: protein
Organism: Homo sapiens

Curated causal relations that act on it:
CDK1 (Cyclin-dependent kinase 1) down-regulates the activity of [this protein] by phosphorylation at Ser771 (ESGPRCSsPVDTECS).
  Evidence (PMID 29764989; in vitro; done): We found that many interactions were abolished upon kinase inhibition; however, a subset was protected from phosphatase opposition or was unopposed, resulting in persistent interaction of the substrate with Plk1. This subset includes phosphoprotein phosphatase 6 (PP6), whose activity toward Aurora kinase A (Aurora A) was inhibited by Plk1. Our data suggest that this Plk1-PP6 interaction generates a feedback loop that coordinates and reinforces the activities of Plk1 and Aurora A during mitotic entry and is terminated by the degradation of Plk1 during mitotic exit.

Regulated entity: PPP6R2
Identifier: O75170
Protein name: Serine/threonine-protein phosphatase 6 regulatory subunit 2